A lipid-related gene of Arabidopsis thaliana (LIPID MAPS Proteome Database).

GO function: phosphatidylinositol binding (IEA)
Domains: Phox homologous domain; Phox-associated domain; Sorting nexin, C-terminal

The entry described above is AT1G15240, phox (PX) domain-containing protein (Arabidopsis thaliana).